Organism: Listeria innocua serovar 6a (strain ATCC BAA-680 / CLIP 11262)

Sub-pathway: sn-glycerol 3-phosphate from glycerol
Step 1 of 1: Glycerol kinase, gene glpK (lin1573), UniProt Q92BH6, EC 2.7.1.30
  glycerol + ATP = sn-glycerol 3-phosphate + ADP + H(+) [RHEA:21644]
  Regulation: Activated by phosphorylation and inhibited by fructose 1,6-bisphosphate (FBP).
  Evidence for the pathway: by sequence model

Pathway: glycerol degradation via glycerol kinase pathway (polyol metabolism) in Listeria innocua serovar 6a (strain ATCC BAA-680 / CLIP 11262).
